# Integrin alpha9-beta1 complex
Organism: Homo sapiens
Complex Portal accession: CPX-1816
Also called: alpha-9/beta-1 integrin complex; α9β1 integrin complex
Assembly: Heterodimer

Cell adhesion, bi-directional signaling receptor which functions as a link between the extra-cellular matrix and the cytoskeleton. Receptor for VCAM1, cytotactin and osteopontin. It recognizes the sequence A-E-I-D-G-I-E-L in cytotactin.

Properties: Heterodimer of an alpha and a beta subunit. The alpha subunit is composed of an heavy and a light chain linked by a disulfide bond. The ligand-binding site forms in a region at the intersection of the integrin alpha-chain beta-propeller and the betaI domain, with the alpha chain being central in determining ligand specificity.

Gene Ontology: integrin-mediated signaling pathway (GO:0007229); cell-matrix adhesion (GO:0007160); alpha9-beta1 integrin complex (GO:0034679); transmembrane signaling receptor activity (GO:0004888)

Components:
1. ITGB1 (Integrin beta-1, UniProt P05556), 1 copy
2. ITGA9 (Integrin alpha-9, UniProt Q13797), 1 copy

Reactome: R-HSA-216011
ChEMBL targets: CHEMBL3885597
hu.MAP: huMAP3_00444.1, huMAP3_06815.1
Evidence: biological system reconstruction evidence based on paralogy evidence used in manual assertion (ECO:0005546)
References: PMID 19693543, PMID 12297042